Makin2013 - Blood coagulation cascade model (BioModels MODEL1807230001)

Mathematical model of the blood coagulation system including lipid binding sites, meizothrombin, thrombomodulin, cleaved and light peptide chain Va species and Heparin.
Publication: A hybrid-system model of the coagulation cascade: simulation, sensitivity, and validation. | Makin JG, Narayanan S | Journal of bioinformatics and computational biology , 10/ 2013 , Volume 11 , Issue 5 , pages: 1342004 , PubMed ID: 24131053 | Department of Electrical Engineering and Computer Science, University of California, Berkeley, USA , International Computer Science Institute, Berkeley, CA 94720, USA. | The process of human blood clotting involves a complex interaction of continuous-time/continuous-state processes and discrete-event/discrete-state phenomena, where the former comprise the various chemical rate equations and the latter comprise both threshold-limited behaviors and binary states (presence/absence of a chemical). Whereas previous blood-clotting models used only continuous dynamics and perforce addressed only portions of the coagulation cascade, we capture both continuous and discrete aspects by modeling it as a hybrid dynamical system. The model was implemented as a hybrid Petri net, a graphical modeling language that extends ordinary Petri nets to cover continuous quantities and continuous-time flows. The primary focus is simulation: (1) fidelity to the clinical data in terms of clotting-factor concentrations and elapsed time; (2) reproduction of known clotting pathologies; and (3) fine-grained predictions which may be used to refine clinical understanding of blood clotting. Next we examine sensitivity to rate-constant perturbation. Finally, we propose a method for titrating between reliance on the model and on prior clinical knowledge. For simplicity, we confine these last two analyses to a critical purely-continuous subsystem of the model.

Format: SBML (L2V4)

Annotations: isDescribedBy (1 statement); PubMed 24131053; isVersionOf (1 statement); Gene Ontology blood coagulation